Organism: Homo sapiens

Regulation collected from pathway and interaction resources:
FOXP3 (Forkhead box protein P3) regulates transcription of [this gene product] [HTRIdb; PMID 20554955]

Intercellular roles and location: intracellular, transmembrane

Target: DENND2D
Identifier: Q9H6A0
Protein name: DENN domain-containing protein 2D